glycyrrhetinate biosynthesis (MetaCyc pathway; reactions matched in BKMS-react)

- germanicol synthase (EC 5.4.99.34) [Arabidopsis thaliana LUP1]; beta-amyrin synthase (EC 5.4.99.39) [Arabidopsis thaliana LUP1, LUP2, BAS]; alpha-amyrin synthase (EC 5.4.99.40) [Arabidopsis thaliana LUP2]; lupeol synthase (EC 5.4.99.41) [Arabidopsis thaliana LUP1, LUP2]: (3S)-2,3-epoxy-2,3-dihydrosqualene = beta-amyrin
   note: natural substrates
   ids: KEGG R06469; MetaCyc RXN-7570; BRENDA BR48944
- no enzyme assigned: beta-amyrin + dioxygen + reduced [NADPH-hemoprotein reductase] = 11alpha-hydroxy-beta-amyrin + H2O + oxidized [NADPH-hemoprotein reductase]
   note: natural substrates, generic, protein
   ids: MetaCyc RXN-12681
- no enzyme assigned: 11alpha-hydroxy-beta-amyrin + dioxygen + reduced [NADPH-hemoprotein reductase] = 11-oxo-beta-amyrin + H2O + oxidized [NADPH-hemoprotein reductase]
   note: natural substrates, generic, protein
   ids: MetaCyc RXN-12682
-  (EC 1.14.14): 30-hydroxy-beta-amyrin + dioxygen + reduced [NADPH-hemoprotein reductase] = 11alpha,30-dihydroxy-beta-amyrin + H2O + oxidized [NADPH-hemoprotein reductase]
   note: natural substrates, generic, protein
   ids: MetaCyc RXN-12683
- no enzyme assigned: beta-amyrin + reduced [NADPH-hemoprotein reductase] + dioxygen = 30-hydroxy-beta-amyrin + oxidized [NADPH-hemoprotein reductase] + H2O
   note: natural substrates, generic, protein
   ids: MetaCyc RXN-13489
-  (EC 1.14.19): 11alpha,30-dihydroxy-beta-amyrin + reduced [NADPH-hemoprotein reductase] + dioxygen = 30-hydroxy-11-oxo-beta-amyrin + oxidized [NADPH-hemoprotein reductase] + H2O
   note: natural substrates, generic, protein
   ids: MetaCyc RXN-13491
- no enzyme assigned: 11-oxo-beta-amyrin + reduced [NADPH-hemoprotein reductase] + dioxygen = 30-hydroxy-11-oxo-beta-amyrin + oxidized [NADPH-hemoprotein reductase] + H2O
   note: natural substrates, generic, protein
   ids: MetaCyc RXN-13492
- no enzyme assigned: 30-hydroxy-11-oxo-beta-amyrin + reduced [NADPH-hemoprotein reductase] + dioxygen = glycyrrhetaldehyde + oxidized [NADPH-hemoprotein reductase] + H2O
   note: natural substrates, generic, protein
   ids: MetaCyc RXN-13493
- no enzyme assigned: glycyrrhetaldehyde + reduced [NADPH-hemoprotein reductase] + dioxygen = glycyrrhetinate + oxidized [NADPH-hemoprotein reductase] + H2O + H+
   note: natural substrates, generic, protein
   ids: MetaCyc RXN-13494
- no enzyme assigned: 30-hydroxy-beta-amyrin + dioxygen + reduced [NADPH-hemoprotein reductase] = 30-oxo-beta-amyrin + H2O + oxidized [NADPH-hemoprotein reductase]
   note: this reaction is hypothetical and several intermediate steps remain to be characterized |CITS:[22128119]|.; natural substrates, generic, protein
   ids: MetaCyc RXN-19712
- no enzyme assigned: 30-oxo-beta-amyrin + dioxygen + reduced [NADPH-hemoprotein reductase] = 11-deoxoglycyrrhetinate + H2O + oxidized [NADPH-hemoprotein reductase]
   note: this reaction is hypothetical and several intermediate steps remain to be characterized |CITS:[22128119]|.; natural substrates, generic, protein
   ids: MetaCyc RXN-19713
- no enzyme assigned: 11-deoxoglycyrrhetinate = glycyrrhetinate
   note: this reaction is hypothetical nad several steps remain to be characterized |CITS:[22128119]|.; natural substrates
   ids: MetaCyc RXN-13496
Gene names in square brackets are Swiss-Prot proteins with that EC number.